EC 2.3.1.48: histone acetyltransferase (BRENDA) (part 13 of 26)

IC50 (continued):
- 0.0011 mM for EML425 (pH and temperature not specified in the publication); Homo sapiens [Fiorentino 2018]
- 0.0011 mM for N'-(2-fluorobenzoyl)-3-methoxybenzenesulfonohydrazide (in the presence of 0.0004 mM acetyl-CoA, pH and temperature not specified in the publication); Mus musculus [Leaver 2019]
- 0.00113 mM for 4-(3-methyl-5-oxo-4-((5-(2-(trifluoromethoxy)phenyl)furan-2-yl)methylene)-4,5-dihydro-1H-pyrazol-1-yl)benzoic acid (at pH 8.0 and 25°C); Homo sapiens [Liu 2019b]
- 0.00117 mM for 4-(4-((5-(2-(difluoromethyl)phenyl)furan-2-yl)methylene)-3-methyl-5-oxo-4,5-dihydro-1H-pyrazol-1-yl)benzoic acid (at pH 8.0 and 25°C); Homo sapiens [Liu 2019b]
- 0.0012 mM for Ac-ARTKQTARK(me)3STGGK(Sme)APRKQL (pH 8.0, 30°C, full-length enzyme); Human immunodeficiency virus 1 [Yang 2014]
- 0.0012 mM for N'-(3-methoxy-5-(1H-pyrazol-1-yl)benzoyl)benzenesulfonohydrazide (pH and temperature not specified in the publication); Homo sapiens [Priebbenow 2020]
- 0.0013 mM for 3-fluoro-N'-(2-fluorobenzoyl)benzenesulfonohydrazide (in the presence of 0.0004 mM acetyl-CoA, pH and temperature not specified in the publication); Mus musculus [Leaver 2019]
- 0.0014 mM for 3-methyl-N'-(naphthalen-2-ylsulfonyl)benzohydrazide (in the presence of 0.0004 mM acetyl-CoA, pH and temperature not specified in the publication); Mus musculus [Leaver 2019]
- 0.00153 mM for 4-(4-((5-(4,5-dimethyl-2-nitrophenyl)furan-2-yl)methylene)-3-methyl-5-oxo-4,5-dihydro-1H-pyrazol-1-yl)benzonitrile (at pH 8.0 and 25°C); Homo sapiens [Liu 2019b]
- 0.0016 mM for C646 (pH and temperature not specified in the publication); Homo sapiens [Fiorentino 2018]
- 0.0016-0.00974 mM for PU139 (pH and temperature not specified in the publication); Homo sapiens [Fiorentino 2018]
- 0.00164 mM for 2-(4-fluorophenyl)isothiazolo[5,4-b]pyridin-3(2H)-one (substrate histone H3 peptide, pH 7.5, 30°C); Homo sapiens [Furdas 2011]
- 0.00169 mM for 2-fluoro-N'-(2-phenylisonicotinoyl)benzenesulfonohydrazide (pH and temperature not specified in the publication); Homo sapiens [Priebbenow 2020]
- 0.0017 mM for 3-chloro-N'-(2-fluorobenzoyl)benzenesulfonohydrazide (in the presence of 0.0004 mM acetyl-CoA, pH and temperature not specified in the publication); Mus musculus [Leaver 2019]
- 0.0018 mM for 2-fluoro-N'-(phenylsulfonyl)benzohydrazide (in the presence of 0.0004 mM acetyl-CoA, pH and temperature not specified in the publication); Mus musculus [Leaver 2019]
- 0.0018 mM for methyl 3-(5-chloro-3-oxoisothiazol-2(3H)-yl)propanoate; Homo sapiens [Ghizzoni 2009]
- 0.0019 mM for N'-(2-fluorobenzene-1-sulfonyl)-3-(pyrimidin-4-yl)benzohydrazide (pH and temperature not specified in the publication); Homo sapiens [Priebbenow 2020]
- 0.00195 mM for 4-(4-((5-(4,5-dimethyl-2-nitrophenyl)-1H-pyrrol-2-yl)methylene)-3-methyl-5-oxo-4, 5-dihydro-1H-pyrazol-1-yl)benzoic acid (at pH 8.0 and 25°C); Homo sapiens [Liu 2019b]
- 0.002 mM for NU9056 (pH and temperature not specified in the publication); Homo sapiens [Fiorentino 2018]
- 0.002 mM for Plumbagin (pH and temperature not specified in the publication); Homo sapiens [Fiorentino 2018]
- 0.002 mM for Plumbagin (recombinant minimal HAT domain of p300); Homo sapiens [Ravindra 2009]
- 0.002-0.128 mM for L002 (pH and temperature not specified in the publication); Homo sapiens [Fiorentino 2018]
- 0.00207 mM for 4-(4-(1-(5-(4,5-dimethyl-2-nitrophenyl)furan-2-yl)ethylidene)-3-methyl-5-oxo-4,5-dihydro-1H-pyrazol-1-yl)benzoic acid (at pH 8.0 and 25°C); Homo sapiens [Liu 2019b]
- 0.0021 mM for N'-(3-fluorobenzoyl)naphthalene-2-sulfonohydrazide (in the presence of 0.0004 mM acetyl-CoA, pH and temperature not specified in the publication); Mus musculus [Leaver 2019]
- 0.0022-0.0073 mM for CCT077791 (IC50: 0.0022-0.0073 mM, in vivo cell proliferation inhibition, reduces acetylation of histones H3 and H4 and alpha-tubulin in cancer cell lines); Homo sapiens [Stimson 2005]
- 0.0023 mM for (2E,6E)-2,6-bis[(3,5-dibromo-4-hydroxyphenyl)methylidene]cyclohexan-1-one (at pH 8.0 and 30°C); Homo sapiens [Madia 2017]
- 0.0023 mM for N'-(3-methylbenzoyl)benzenesulfonohydrazide (pH and temperature not specified in the publication); Homo sapiens [Priebbenow 2020]
- 0.0023 mM for N'-(benzenesulfonyl)-3-methoxybenzohydrazide (pH and temperature not specified in the publication); Homo sapiens [Priebbenow 2020]
- 0.00235 mM for 2-fluoro-N'-(5-phenylnicotinoyl)benzenesulfonohydrazide (pH and temperature not specified in the publication); Homo sapiens [Priebbenow 2020]
- 0.0024 mM for 2-(3-fluoro-5-(2-((2-fluorophenyl)sulfonyl)hydrazinecarbonyl)-phenyl)pyridine 1-Oxide (pH and temperature not specified in the publication); Homo sapiens [Priebbenow 2020]
- 0.0024 mM for 4,5-dichloro-2-ethylisothiazol-3(2H)-one; Homo sapiens [Ghizzoni 2009]
- 0.00249 mM for PU139 (pH and temperature not specified in the publication); Homo sapiens [Fiorentino 2018]
- 0.0026 mM for [histone H4]-L-lysine8-CoA (at pH 8.0 and 30°C); Homo sapiens [Ngo 2019]
- 0.0026 mM for methyl 3-(4,5-dichloro-3-oxoisothiazol-2(3H)-yl)propanoate; Homo sapiens [Ghizzoni 2009]
- 0.0027-0.015 mM for CCT077792 (IC50: 0.0027-0.015 mM, in vivo cell proliferation inhibition); Homo sapiens [Stimson 2005]
- 0.0028 mM for N'-(3-(trifluoromethoxy)benzoyl)naphthalene-2-sulfonohydrazide (in the presence of 0.0004 mM acetyl-CoA, pH and temperature not specified in the publication); Mus musculus [Leaver 2019]
- 0.0029 mM for 2-fluoro-N'-(6-phenylpicolinoyl)benzenesulfonohydrazide (pH and temperature not specified in the publication); Homo sapiens [Priebbenow 2020]
- 0.0029 mM for EML425 (pH and temperature not specified in the publication); Homo sapiens [Fiorentino 2018]
- 0.003 mM for 5-chloro-2-ethylisothiazol-3(2H)-one; Homo sapiens [Ghizzoni 2009]
- 0.003 mM for N'-(3-butoxybenzoyl)benzenesulfonohydrazide (pH and temperature not specified in the publication); Homo sapiens [Priebbenow 2020]
- 0.0033 mM for N'-(3-propylbenzoyl)benzenesulfonohydrazide (pH and temperature not specified in the publication); Homo sapiens [Priebbenow 2020]
- 0.0034 mM for 3'-cyano-N'-(phenylsulfonyl)biphenyl-3-carbohydrazide (in the presence of 0.0004 mM acetyl-CoA, pH and temperature not specified in the publication); Mus musculus [Leaver 2019]
- 0.0035 mM for N'-(2-fluorobenzoyl)-3-methylbenzenesulfonohydrazide (in the presence of 0.0004 mM acetyl-CoA, pH and temperature not specified in the publication); Mus musculus [Leaver 2019]
- 0.0036 mM for 3-bromo-N'-(3-ethoxybenzoyl)-2-fluorobenzenesulfonohydrazide (pH and temperature not specified in the publication); Homo sapiens [Priebbenow 2020]
- 0.0036 mM for N'-(3-ethylbenzoyl)benzenesulfonohydrazide (pH and temperature not specified in the publication); Homo sapiens [Priebbenow 2020]
- 0.00373 mM for 2-(3,5-difluoro-4-hydroxyphenyl)-5-methyl-4-((5-(3-oxo-2,3-dihydro-1H-inden-4-yl)furan-2-yl)methylene)-2,4-dihydro-3H-pyrazol-3-one (at pH 8.0 and 25°C); Homo sapiens [Liu 2019b]
- 0.0038 mM for Ac-ARTK(me)QTARK(me)3STGGK(CoA)APRKQL (pH 8.0, 30°C, full-length enzyme); Human immunodeficiency virus 1 [Yang 2014]
- 0.004 mM for 4'-chloro-N'-(phenylsulfonyl)biphenyl-3-carbohydrazide (in the presence of 0.0004 mM acetyl-CoA, pH and temperature not specified in the publication); Mus musculus [Leaver 2019]
- 0.00406 mM for 4-((5-(4,5-dimethyl-2-nitrophenyl)furan-2-yl)methylene)-5-methyl-2-(4-(methylsulfonyl)phenyl)-2,4-dihydro-3H-pyrazol-3-one (at pH 8.0 and 25°C); Homo sapiens [Liu 2019b]
- 0.0041 mM for 2-fluoro-N'-[(3-fluorophenyl)sulfonyl]benzohydrazide (in the presence of 0.0004 mM acetyl-CoA, pH and temperature not specified in the publication); Mus musculus [Leaver 2019]
- 0.0041 mM for N-[5-[(5-[[5-([4-[(5-[[5-([5-[(5-[[3-(dimethylamino)propyl]carbamoyl]-1-methyl-1H-pyrrol-3-yl)carbamoyl]-1-methyl-1H-pyrrol-3-yl]carbamoyl)-1-methyl-1H-pyrrol-3-yl]carbamoyl]-1-methyl-1H-pyrrol-3-yl)amino]-4-oxobutyl]carbamoyl)-1-methyl-1H-pyrrol-3-yl]carbamoyl]-1-methyl-1H-pyrrol-3-yl)carbamoyl]-1-methyl-1H-pyrrol-3-yl]-4-[(N-[[2-(2-[4-[(4Z)-4-[[5-(2,3-dimethyl-6-nitrophenyl)furan-2-yl]methylidene]-3-methyl-5-oxo-4,5-dihydro-1H-pyrazol-1-yl]benzamido]ethoxy)ethoxy]acetyl]-beta-alanyl)amino]-1-methyl-1H-pyrrole-2-carboxamide (pH and temperature not specified in the publication); Homo sapiens [Fiorentino 2018]
- 0.0042 mM for N'-(naphthalen-2-ylsulfonyl)benzohydrazide (in the presence of 0.0004 mM acetyl-CoA, pH and temperature not specified in the publication); Mus musculus [Leaver 2019]
- 0.0042 mM for N'-(naphthalene-2-sulfonyl)benzohydrazide (pH and temperature not specified in the publication); Homo sapiens [Priebbenow 2020]
- 0.0044 mM for 2-fluoro-N'-[[3-(trifluoromethyl)phenyl]sulfonyl]benzohydrazide (in the presence of 0.0004 mM acetyl-CoA, pH and temperature not specified in the publication); Mus musculus [Leaver 2019]
- 0.00463 mM for 2-(4-methylphenyl)isothiazolo[5,4-b]pyridin-3(2H)-one (substrate histone H3 peptide, pH 7.5, 30°C); Homo sapiens [Furdas 2011]
- 0.00463 mM for N'-(3-(1,3,4-oxadiazol-2-yl)benzoyl)-2-fluorobenzenesulfonohydrazide (pH and temperature not specified in the publication); Homo sapiens [Priebbenow 2020]
- 0.0047 mM for N'-(3-phenoxybenzoyl)benzenesulfonohydrazide (pH and temperature not specified in the publication); Homo sapiens [Priebbenow 2020]
- 0.0048 mM for 2-(3,5-difluoro-4-hydroxyphenyl)-4-((5-(4,5-dimethyl-2-nitrophenyl)furan-2-yl)methylene)-5-methyl-2,4-dihydro-3H-pyrazol-3-one (at pH 8.0 and 25°C); Homo sapiens [Liu 2019b]
- 0.005 mM for 1,7-bis(3-bromo-4-hydroxyphenyl)-1,6-heptadiene-3,5-dione; Homo sapiens [Costi 2007]
- 0.005 mM for garcinol (pH and temperature not specified in the publication); Homo sapiens [Fiorentino 2018]
- 0.005 mM for N'-(3-ethoxybenzoyl)-2-fluoro-6-methoxybenzenesulfonohydrazide (pH and temperature not specified in the publication); Homo sapiens [Priebbenow 2020]
- 0.00503 mM for 2-(3-methoxyphenyl)isothiazolo[5,4-b]pyridin-3(2H)-one (substrate histone H3 peptide, pH 7.5, 30°C); Homo sapiens [Furdas 2011]
- 0.00534 mM for PU139 (pH and temperature not specified in the publication); Homo sapiens [Fiorentino 2018]
- 0.0056 mM for methyl 3-(5-chloro-1-oxido-3-oxoisothiazol-2(3H)-yl)propanoate; Homo sapiens [Ghizzoni 2009]
- 0.0057 mM for 2-fluoro-N'-[(3-fluorophenyl)sulfonyl]benzohydrazide (in the presence of 0.0004 mM acetyl-CoA, pH and temperature not specified in the publication); Mus musculus [Leaver 2019]
- 0.006 mM for (E)-4-(2-(benzo[d]thiazol-2-yl)vinyl)-N,N-diethylbenzenesulfonamide (at pH 7.5 and 25°C); Homo sapiens [Zhang 2018b]
- 0.00605 mM for 2-(3,5-difluoro-4-hydroxyphenyl)-5-methyl-4-((5-(3-oxo-2,3-dihydro-1H-inden-4-yl)furan-2-yl)methylene)-2,4-dihydro-3H-pyrazol-3-one (at pH 8.0 and 25°C); Homo sapiens [Liu 2019b]
- 0.0062 mM for N'-(2-fluorobenzoyl)-2-methylbenzenesulfonohydrazide (in the presence of 0.0004 mM acetyl-CoA, pH and temperature not specified in the publication); Mus musculus [Leaver 2019]
- 0.0062 mM for N'-(3-isopropylbenzoyl)benzenesulfonohydrazide (pH and temperature not specified in the publication); Homo sapiens [Priebbenow 2020]
- 0.00662 mM for peptide conjugate H4-K16-CoA (pH and temperature not specified in the publication); Homo sapiens [Fiorentino 2018]
- 0.0067 mM for N'-benzoylbenzenesulfonohydrazide (in the presence of 0.0004 mM acetyl-CoA, pH and temperature not specified in the publication); Mus musculus [Leaver 2019]
- 0.007 mM for garcinol (pH and temperature not specified in the publication); Homo sapiens [Fiorentino 2018]
- 0.0071 mM for 2'-chloro-N'-(phenylsulfonyl)biphenyl-3-carbohydrazide (in the presence of 0.0004 mM acetyl-CoA, pH and temperature not specified in the publication); Mus musculus [Leaver 2019]
- 0.00713 mM for 4-([(2E)-2-cyano-3-[5-(4,5-dimethyl-2-nitrophenyl)furan-2-yl]prop-2-enoyl]amino)benzoic acid (at pH 8.0 and 25°C); Homo sapiens [Liu 2019b]
- 0.0072 mM for [histone H4]-L-lysine16-CoA (at pH 8.0 and 30°C); Homo sapiens [Ngo 2019]
- 0.0072 mM for embelin (pH and temperature not specified in the publication); Homo sapiens [Fiorentino 2018]
- 0.0072 mM for N'-(benzenesulfonyl)-3-fluorobenzohydrazide (pH and temperature not specified in the publication); Homo sapiens [Priebbenow 2020]
- 0.0073 mM for 2-cyano-N'-(2-fluorobenzoyl)benzenesulfonohydrazide (in the presence of 0.0004 mM acetyl-CoA, pH and temperature not specified in the publication); Mus musculus [Leaver 2019]
- 0.00731 mM for 2-(3,5-difluoro-4-hydroxyphenyl)-4-((5-(4,5-dimethyl-2-(trifluoromethyl)phenyl)furan-2-yl)methylene)-5-methyl-2,4-dihydro-3H-pyrazol-3-one (at pH 8.0 and 25°C); Homo sapiens [Liu 2019b]
- 0.0074 mM for N'-(3-(piperazin-1-yl)benzoyl)benzenesulfonohydrazide (in the presence of 0.0004 mM acetyl-CoA, pH and temperature not specified in the publication); Mus musculus [Leaver 2019]
- 0.0077 mM for (E)-4-(2-(5,6-dimethylbenzo[d]thiazol-2-yl)vinyl)-N,N-diethylbenzenesulfonamide (at pH 7.5 and 25°C); Homo sapiens [Zhang 2018b]
- 0.0078 mM for N'-(3-isopropylbenzoyl)naphthalene-2-sulfonohydrazide (in the presence of 0.0004 mM acetyl-CoA, pH and temperature not specified in the publication); Mus musculus [Leaver 2019]
- 0.0081 mM for 2,6-bis(4-hydroxy-3-iodobenzylidene)cyclohexan-1-one (at pH 8.0 and 30°C); Homo sapiens [Madia 2017]
- 0.0082 mM for 2'-methoxy-N'-(phenylsulfonyl)biphenyl-3-carbohydrazide (in the presence of 0.0004 mM acetyl-CoA, pH and temperature not specified in the publication); Mus musculus [Leaver 2019]
- 0.00839 mM for PU139 (pH and temperature not specified in the publication); Homo sapiens [Fiorentino 2018]
- 0.0084 mM for Ac-ARTKQTARKSTGGK(CoA)APRKQL (pH 8.0, 30°C, catalytic subunit); Human immunodeficiency virus 1 [Yang 2014]
- 0.009 mM for 3'-methoxy-N'-(phenylsulfonyl)biphenyl-3-carbohydrazide (in the presence of 0.0004 mM acetyl-CoA, pH and temperature not specified in the publication); Mus musculus [Leaver 2019]
- 0.009 mM for Ac-ARTKQTARKSTGGK(Br)APRKQL (pH 8.0, 30°C, full-length enzyme); Human immunodeficiency virus 1 [Yang 2014]
- 0.0091 mM for Ac-ARTKQTARKSTGGK(CoA)APRKQL (pH 8.0, 30°C, full-length enzyme); Human immunodeficiency virus 1 [Yang 2014]
- 0.0095 mM for 4'-fluoro-N'-(phenylsulfonyl)biphenyl-3-carbohydrazide (in the presence of 0.0004 mM acetyl-CoA, pH and temperature not specified in the publication); Mus musculus [Leaver 2019]
- 0.00961 mM for 4-(4-(2-((4,5-dimethyl-2-nitrophenyl)amino)-2-oxoethyl)-3-methyl-5-oxo-4,5-dihydro-1H-pyrazol-1-yl)benzoic acid (at pH 8.0 and 25°C); Homo sapiens [Liu 2019b]
- 0.0097 mM for 4-amino-1-naphthol (pH and temperature not specified in the publication); Homo sapiens [Fiorentino 2018]
- 0.01 mM for 2-(3,5-difluoro-4-hydroxyphenyl)-5-methyl-4-((5-(2-(trifluoromethoxy)phenyl)furan-2-yl)methylene)-2,4-dihydro-3H-pyrazol-3-one (IC50 above 0.01 mM, at pH 8.0 and 25°C); Homo sapiens [Liu 2019b]
- 0.01 mM for 2-tert-butyl-5-(dodecylthio)isothiazol-3(2H)-one-1-oxide (above); Homo sapiens [Ghizzoni 2009]
- 0.01 mM for 2-tert-butyl-5-chloroisothiazol-3(2H)-one 1-oxide (above); Homo sapiens [Ghizzoni 2009]
- 0.01 mM for 4,5-dichloro-2-ethylisothiazol-3(2H)-one-1-oxide (above); Homo sapiens [Ghizzoni 2009]
- 0.01 mM for 4-(4-((5-(2-(dimethylphosphoryl)phenyl)furan-2-yl)methylene)-3-methyl-5-oxo-4,5-dihydro-1H-pyrazol-1-yl)benzoic acid (IC50 above 0.01 mM, at pH 8.0 and 25°C); Homo sapiens [Liu 2019b]
- 0.01 mM for 4-(4-((5-(4,5-dimethyl-2-nitrophenyl)furan-2-yl)methylene)-2,5-dioxoimidazolidin-1-yl)benzoic acid (IC50 above 0.01 mM, at pH 8.0 and 25°C); Homo sapiens [Liu 2019b]
- 0.01 mM for 4-(4-(3-((4,5-dimethyl-2-nitrophenyl)amino)-3-oxopropyl)-3-methyl-5-oxo-4,5-dihydro-1H-pyrazol-1-yl)benzoic acid (IC50 above 0.01 mM, at pH 8.0 and 25°C); Homo sapiens [Liu 2019b]
- 0.01 mM for 4-(5-((5-(4,5-dimethyl-2-nitrophenyl)furan-2-yl)methylene)-2,4- dioxothiazolidin-3-yl)benzoic acid (IC50 above 0.01 mM, at pH 8.0 and 25°C); Homo sapiens [Liu 2019b]
- 0.01 mM for 4-(5-(4,5-dimethyl-2-nitrobenzoyl)-1H-indazol-1-yl)benzoic acid (IC50 above 0.01 mM, at pH 8.0 and 25°C); Homo sapiens [Liu 2019b]
- 0.01 mM for 4-(5-(4,5-dimethyl-2-nitrobenzoyl)-1H-indol-1-yl)benzoic acid (IC50 above 0.01 mM, at pH 8.0 and 25°C); Homo sapiens [Liu 2019b]
- 0.01 mM for 4-(5-(4,5-dimethyl-2-nitrobenzyl)-1H-indazol-1-yl)benzoic acid (IC50 above 0.01 mM, at pH 8.0 and 25°C); Homo sapiens [Liu 2019b]
- 0.01 mM for 5-chloro-2-ethyl-4-methylisothiazol-3(2H)-one (above); Homo sapiens [Ghizzoni 2009]
- 0.01 mM for 5-chloro-2-ethyl-4-methylisothiazol-3(2H)-one-1-oxide (above); Homo sapiens [Ghizzoni 2009]
- 0.01 mM for 5-chloro-2-ethylisothiazol-3(2H)-one-1-oxide (above); Homo sapiens [Ghizzoni 2009]
- 0.01 mM for methyl 3-(4,5-dichloro-1-oxido-3-oxoisothiazol-2(3H)-yl)propanoate (above); Homo sapiens [Ghizzoni 2009]
- 0.01 mM for methyl 3-(5-chloro-4-methyl-1-oxido-3-oxoisothiazol-2(3H)-yl)propanoate (above); Homo sapiens [Ghizzoni 2009]
- 0.01 mM for methyl 3-(5-chloro-4-methyl-3-oxoisothiazol-2(3H)-yl)propanoate (above); Homo sapiens [Ghizzoni 2009]
- 0.01 mM for methyl 3-[4-chloro-5-(dodecylthio)-1-oxido-3-oxoisothiazol-2(3H)-yl]propanoate (above); Homo sapiens [Ghizzoni 2009]
- 0.01 mM for methyl 3-[5-(dodecylthio)-1-oxido-3-oxoisothiazol-2(3H)-yl] propanoate (above); Homo sapiens [Ghizzoni 2009]
- 0.01 mM for N'-(3-(trifluoromethoxy)benzoyl)benzenesulfonohydrazide (pH and temperature not specified in the publication); Homo sapiens [Priebbenow 2020]
- 0.011 mM for 3'-fluoro-N'-(phenylsulfonyl)biphenyl-3-carbohydrazide (in the presence of 0.0004 mM acetyl-CoA, pH and temperature not specified in the publication); Mus musculus [Leaver 2019]
- 0.011 mM for N'-(3-(trifluoromethyl)benzoyl)benzenesulfonohydrazide (pH and temperature not specified in the publication); Homo sapiens [Priebbenow 2020]
- 0.011 mM for N'-(3-(trifluoromethyl)benzoyl)naphthalene-2-sulfonohydrazide (in the presence of 0.0004 mM acetyl-CoA, pH and temperature not specified in the publication); Mus musculus [Leaver 2019]
- 0.012 mM for 3-(2-(2-fluorobenzoyl)hydrazinylsulfono)benzamide (in the presence of 0.0004 mM acetyl-CoA, pH and temperature not specified in the publication); Mus musculus [Leaver 2019]
- 0.012 mM for CTX-0124143 (in the presence of 0.015 mM acetyl-CoA, pH and temperature not specified in the publication); Mus musculus [Leaver 2019]
- 0.012 mM for H3-CoA-20-Tat (IC50: 0.012 mM, recombinant enzyme); Homo sapiens [Guidez 2005]
- 0.0125 mM for 4-amino-N'-(2-fluorobenzoyl)benzenesulfonohydrazide (IC50 above 0.0125 mM, in the presence of 0.0004 mM acetyl-CoA, pH and temperature not specified in the publication); Mus musculus [Leaver 2019]
- 0.0125 mM for 4-cyano-N'-(2-fluorobenzoyl)benzenesulfonohydrazide (IC50 above 0.0125 mM, in the presence of 0.0004 mM acetyl-CoA, pH and temperature not specified in the publication); Mus musculus [Leaver 2019]
- 0.0125 mM for N'-(2-dluorobenzoyl)-4-methylbenzenesulfonohydrazide (IC50 above 0.0125 mM, in the presence of 0.0004 mM acetyl-CoA, pH and temperature not specified in the publication); Mus musculus [Leaver 2019]
- 0.0125 mM for N'-(2-fluorobenzoyl)-4-methoxybenzenesulfonohydrazide (IC50 above 0.0125 mM, in the presence of 0.0004 mM acetyl-CoA, pH and temperature not specified in the publication); Mus musculus [Leaver 2019]
- 0.013 mM for N'-(3-(thiophen-3-yl)benzoyl)benzenesulfonohydrazide (in the presence of 0.0004 mM acetyl-CoA, pH and temperature not specified in the publication); Mus musculus [Leaver 2019]
- 0.014 mM for 3-cyano-N'-(2-fluorobenzoyl)benzenesulfonohydrazide (in the presence of 0.0004 mM acetyl-CoA, pH and temperature not specified in the publication); Mus musculus [Leaver 2019]
- 0.015 mM for 2-[2-(4-heptylphenyl)ethyl]-6-hydroxybenzoic acid (at pH 7.5 and 25°C); Homo sapiens [Zhang 2018b]
- 0.017 mM for N'-(2-fluorobenzoyl)-2-methoxybenzenesulfonohydrazide (in the presence of 0.0004 mM acetyl-CoA, pH and temperature not specified in the publication); Mus musculus [Leaver 2019]
- 0.01759 mM for peptide conjugate H4-K16-CoA (pH and temperature not specified in the publication); Homo sapiens [Fiorentino 2018]
- 0.018 mM for N'-(3-methoxylbenzoyl)naphthalene-2-sulfonohydrazide (in the presence of 0.015 mM acetyl-CoA, pH and temperature not specified in the publication); Mus musculus [Leaver 2019]
- 0.018 mM for N'-(6-phenylpicolinoyl)benzenesulfonohydrazide (in the presence of 0.0004 mM acetyl-CoA, pH and temperature not specified in the publication); Mus musculus [Leaver 2019]
- 0.0187-0.0202 mM for CCT077796 (IC50: 0.0187-0.0202 mM, in vivo cell proliferation inhibition); Homo sapiens [Stimson 2005]
- 0.019 mM for N'-(2-methylbenzoyl)naphthalene-2-sulfonohydrazide (in the presence of 0.0004 mM acetyl-CoA, pH and temperature not specified in the publication); Mus musculus [Leaver 2019]
- 0.019 mM for N'-(2-phenylisonicotinoyl)benzenesulfonohydrazide (in the presence of 0.0004 mM acetyl-CoA, pH and temperature not specified in the publication); Mus musculus [Leaver 2019]
- 0.019 mM for N'-(3-aminobenzoyl)naphthalene-2-sulfonohydrazide (in the presence of 0.015 mM acetyl-CoA, pH and temperature not specified in the publication); Mus musculus [Leaver 2019]
- 0.019 mM for N'-[(3-ethylphenyl)sulfonyl]-2-fluorobenzohydrazide (in the presence of 0.0004 mM acetyl-CoA, pH and temperature not specified in the publication); Mus musculus [Leaver 2019]
- 0.02 mM for Plumbagin (recombinant full-length p300); Homo sapiens [Ravindra 2009]
- 0.022 mM for N'-(5-phenylnicotinoyl)benzenesulfonohydrazide (in the presence of 0.0004 mM acetyl-CoA, pH and temperature not specified in the publication); Mus musculus [Leaver 2019]
- 0.024 mM for N'-(3-cyanobenzoyl)naphthalene-2-sulfonohydrazide (in the presence of 0.0004 mM acetyl-CoA, pH and temperature not specified in the publication); Mus musculus [Leaver 2019]
- 0.025 mM for curcumin (pH and temperature not specified in the publication); Homo sapiens [Fiorentino 2018]
- 0.0255 mM for 2-(4-(trifluoromethyl)benzyl)isothiazolo[5,4-b]pyridin-3(2H)-one (substrate histone H3 peptide, pH 7.5, 30°C); Homo sapiens [Furdas 2011]
- 0.0258 mM for 4'-methoxy-N'-(phenylsulfonyl)biphenyl-3-carbohydrazide (in the presence of 0.0004 mM acetyl-CoA, pH and temperature not specified in the publication); Mus musculus [Leaver 2019]
- 0.026 mM for anacardic acid (inhibition of recombinant PfGCN5); Plasmodium falciparum [Cui 2008]
- 0.0268 mM for (2E,6E)-2,6-bis[(4-hydroxy-3-methylphenyl)methylidene]cyclohexan-1-one (at pH 8.0 and 30°C); Homo sapiens [Madia 2017]
- 0.029 mM for N'-(3-(pyrimidin-5-yl)benzoyl)benzenesulfonohydrazide (in the presence of 0.0004 mM acetyl-CoA, pH and temperature not specified in the publication); Mus musculus [Leaver 2019]
- 0.03 mM for (E)-4-(2-(5-bromobenzo[d]thiazol-2-yl)vinyl)-N,N-diethylbenzenesulfonamide (at pH 7.5 and 25°C); Homo sapiens [Zhang 2018b]
- 0.03 mM for (E)-4-(2-(5-chlorobenzo[d]thiazol-2-yl)vinyl)-N,N-diethylbenzenesulfonamide (at pH 7.5 and 25°C); Homo sapiens [Zhang 2018b]
- 0.03 mM for 4-hydroxy-N'-(naphthalen-2-ylsulfonyl)benzohydrazide (in the presence of 0.015 mM acetyl-CoA, pH and temperature not specified in the publication); Mus musculus [Leaver 2019]
- 0.03 mM for epigallocatechin-3-gallate (pH and temperature not specified in the publication); Homo sapiens [Fiorentino 2018]
- 0.03 mM for Lys-CoA; Homo sapiens [Costi 2007]
- 0.03 mM for N'-(3-(allyloxy)benzoyl)-2-fluorobenzenesulfonohydrazide (pH and temperature not specified in the publication); Homo sapiens [Priebbenow 2020]
- 0.03 mM for N'-(4-methylbenzoyl)naphthalene-2-sulfonohydrazide (in the presence of 0.015 mM acetyl-CoA, pH and temperature not specified in the publication); Mus musculus [Leaver 2019]
- 0.0309 mM for 2,6-bis(3-bromo-4-hydroxybenzylidene)cyclohexanone (at pH 8.0 and 30°C); Homo sapiens [Madia 2017]
- 0.033 mM for 2,6-bis(3-bromo-4-hydroxybenzylidene)cyclohexanone; Homo sapiens [Costi 2007]
- 0.0339 mM for L002 (pH and temperature not specified in the publication); Homo sapiens [Fiorentino 2018]
- 0.034-0.064 mM for H3-CoA-20 (IC50: 0.034-0.064 mM); Homo sapiens [Stimson 2005]
- 0.0345 mM for Ac-ARTK(me)QTARKSTGGK(CoA)APRKQL (pH 8.0, 30°C, full-length enzyme); Human immunodeficiency virus 1 [Yang 2014]
- 0.0347 mM for L002 (pH and temperature not specified in the publication); Homo sapiens [Fiorentino 2018]
- 0.035 mM for (3Z,5Z)-3,5-bis[(3-bromo-4-hydroxyphenyl)methylidene]thian-4-one (at pH 8.0 and 30°C); Homo sapiens [Madia 2017]
- 0.0389 mM for (2E,6E)-2,6-bis[(3-fluoro-4-hydroxyphenyl)methylidene]cyclohexan-1-one (at pH 8.0 and 30°C); Homo sapiens [Madia 2017]
- 0.04 mM for (E)-N,N-diethyl-4-(2-(5-fluorobenzo[d]thiazol-2-yl)vinyl)benzenesulfonamide (at pH 7.5 and 25°C); Homo sapiens [Zhang 2018b]
- 0.041 mM for 4'-cyano-N'-(phenylsulfonyl)biphenyl-3-carbohydrazide (in the presence of 0.0004 mM acetyl-CoA, pH and temperature not specified in the publication); Mus musculus [Leaver 2019]
- 0.0415 mM for CoA (at pH 8.0 and 30°C); Homo sapiens [Ngo 2019]
- 0.042 mM for N'-(2-methoxybenzoyl)naphthalene-2-sulfonohydrazide (in the presence of 0.0004 mM acetyl-CoA, pH and temperature not specified in the publication); Mus musculus [Leaver 2019]
- 0.043-0.064 mM for anacardic acid (pH and temperature not specified in the publication); Drosophila melanogaster [Fiorentino 2018]
- 0.043-0.348 mM for anacardic acid (pH and temperature not specified in the publication); Homo sapiens [Fiorentino 2018]
- 0.0455 mM for 2,6-bis(3-chloro-4-hydroxybenzylidene)cyclohexan-1-one (at pH 8.0 and 30°C); Homo sapiens [Madia 2017]
- 0.049 mM for 2-hydroxy-N'-(naphthalen-2-ylsulfonyl)benzohydrazide (in the presence of 0.0004 mM acetyl-CoA, pH and temperature not specified in the publication); Mus musculus [Leaver 2019]
- 0.05 mM for epigallocatechin-3-gallate (pH and temperature not specified in the publication); Homo sapiens [Fiorentino 2018]
- 0.0547 mM for CCT079769 (IC50: 0.0547 mM, in vivo cell proliferation inhibition); Homo sapiens [Stimson 2005]
- 0.0575 mM for ethyl 2-methyl-6-([5-[(prop-2-yn-1-yl)amino]pentyl]oxy)quinoline-3-carboxylate (pH and temperature not specified in the publication); Homo sapiens [Fiorentino 2018]
- 0.059 mM for 2-fluoro-N'-(3-isopropoxybenzoyl)benzenesulfonohydrazide (pH and temperature not specified in the publication); Homo sapiens [Priebbenow 2020]
- 0.06 mM for 4-chloro-N'-(naphthalen-2-ylsulfonyl)benzohydrazide (in the presence of 0.015 mM acetyl-CoA, pH and temperature not specified in the publication); Mus musculus [Leaver 2019]
- 0.06 mM for epigallocatechin-3-gallate (pH and temperature not specified in the publication); Homo sapiens [Fiorentino 2018]
- 0.069 mM for N'-(3-ethoxybenzoyl)-2-fluorobenzenesulfonohydrazide (pH and temperature not specified in the publication); Homo sapiens [Priebbenow 2020]
- 0.07 mM for epigallocatechin-3-gallate (pH and temperature not specified in the publication); Homo sapiens [Fiorentino 2018]
- 0.071 mM for tert-butyl-(3-(2-(naphthalen-2-ylsulfono)hydrazinecarbonyl)-phenyl)carbamate (in the presence of 0.015 mM acetyl-CoA, pH and temperature not specified in the publication); Mus musculus [Leaver 2019]
- 0.0749 mM for Ac-L-Lys(CoA)-NH2 (at pH 8.0 and 30°C); Homo sapiens [Ngo 2019]
- 0.08 mM for 2-fluoro-N'-(3-isobutoxybenzoyl)benzenesulfonohydrazide (pH and temperature not specified in the publication); Homo sapiens [Priebbenow 2020]
- 0.094 mM for 2-fluoro-N'-(3-propoxybenzoyl)benzenesulfonohydrazide (pH and temperature not specified in the publication); Homo sapiens [Priebbenow 2020]
- 0.1 mM for MB-3 (pH and temperature not specified in the publication); Homo sapiens [Fiorentino 2018]
- 0.12 mM for N'-(3-(cyclopropylmethoxy)benzoyl)-2-fluorobenzenesulfonohydrazide (pH and temperature not specified in the publication); Homo sapiens [Priebbenow 2020]
- 0.12 mM for N'-(4-fluorobenzoyl)naphthalene-2-sulfonohydrazide (in the presence of 0.015 mM acetyl-CoA, pH and temperature not specified in the publication); Mus musculus [Leaver 2019]
- 0.12 mM for N'-(4-methoxybenzoyl)naphthalene-2-sulfonohydrazide (in the presence of 0.015 mM acetyl-CoA, pH and temperature not specified in the publication); Mus musculus [Leaver 2019]
- 0.125 mM for 2-chloro-N'-(naphthalen-2-ylsulfonyl)benzohydrazide (IC50 above 0.125 mM, in the presence of 0.015 mM acetyl-CoA, pH and temperature not specified in the publication); Mus musculus [Leaver 2019]
- 0.125 mM for 4-butoxy-N'-(naphthalen-2-ylsulfonyl)benzohydrazide (IC50 above 0.125 mM, in the presence of 0.015 mM acetyl-CoA, pH and temperature not specified in the publication); Mus musculus [Leaver 2019]
- 0.125 mM for N'-(3-(1H-pyrazol-1-yl)benzoyl)benzenesulfonohydrazide (IC50 above 0.125 mM, in the presence of 0.0004 mM acetyl-CoA, pH and temperature not specified in the publication); Mus musculus [Leaver 2019]
- 0.125 mM for N'-(3-(pyridin-3-yl)benzoyl)benzenesulfonohydrazide (IC50 above 0.125 mM, in the presence of 0.0004 mM acetyl-CoA, pH and temperature not specified in the publication); Mus musculus [Leaver 2019]
- 0.125 mM for N'-(3-(pyrimidin-5-yl)benzoyl)benzenesulfonohydrazide (above, pH and temperature not specified in the publication); Homo sapiens [Priebbenow 2020]
- 0.125 mM for N'-(3-acetylbenzoyl)naphthalene-2-sulfonohydrazide (IC50 above 0.125 mM, in the presence of 0.015 mM acetyl-CoA, pH and temperature not specified in the publication); Mus musculus [Leaver 2019]
- 0.125 mM for N'-(4-(trifluoromethoxy)benzoyl)naphthalene-2-sulfonohydrazide (IC50 above 0.125 mM, in the presence of 0.015 mM acetyl-CoA, pH and temperature not specified in the publication); Mus musculus [Leaver 2019]
- 0.125 mM for N'-(4-cyanobenzoyl)naphthalene-2-sulfonohydrazide (IC50 above 0.125 mM, in the presence of 0.015 mM acetyl-CoA, pH and temperature not specified in the publication); Mus musculus [Leaver 2019]
- 0.125 mM for N'-(benzenesulfonyl)-2-fluoro-5-(pyrimidin-4-yl)benzohydrazide (above, pH and temperature not specified in the publication); Homo sapiens [Priebbenow 2020]
- 0.13 mM for 2-(4-(trifluoromethyl)benzyl)isothiazolo[5,4-b]pyridin-3(2H)-one (substrate histone H3 peptide, pH 7.5, 30°C); Homo sapiens [Furdas 2011]
- 0.2 mM for Lys-CoA (pH and temperature not specified in the publication); Homo sapiens [Fiorentino 2018]
- 0.23 mM for N'-(3-(cyclopentyloxy)benzoyl)-2-fluorobenzenesulfonohydrazide (pH and temperature not specified in the publication); Homo sapiens [Priebbenow 2020]
- 0.23 mM for N'-(3-butoxybenzoyl)-2-fluorobenzenesulfonohydrazide (pH and temperature not specified in the publication); Homo sapiens [Priebbenow 2020]
- 0.32 mM for (4E)-2-(4-acetylphenyl)-4-[[5-(4,5-dimethyl-2-nitrophenyl)furan-2-yl]methylidene]-5-methyl-2,4-dihydro-3H-pyrazol-3-one (pH and temperature not specified in the publication); Homo sapiens [Wapenaar 2015]
- 0.4 mM for curcumin (value above 0.4); Homo sapiens [Costi 2007]
- 0.56 mM for N'-(2-fluorobenzene-1-sulfonyl)-3-(trifluoromethoxy)benzohydrazide (pH and temperature not specified in the publication); Homo sapiens [Priebbenow 2020]
- 0.8 mM for N'-(2-fluorobenzene-1-sulfonyl)benzohydrazide (pH and temperature not specified in the publication); Homo sapiens [Priebbenow 2020]

References:
[Stimson 2005] Stimson, L.; Rowlands, M.G.; Newbatt, Y.M.; Smith, N.F.; Raynaud, F.I.; Rogers, P.; Bavetsias, V.; Gorsuch, S.; Jarman, M.; Bannister, A.; Kouzarides, T.; McDonald, E.; Workman, P.; Aherne, G.W. Isothiazolones as inhibitors of PCAF and p300 histone acetyltransferase activity (2005), Mol. Cancer Ther., 4, 1521-1532.
[Guidez 2005] Guidez, F.; Howell, L.; Isalan, M.; Cebrat, M.; Alani, R.M.; Ivins, S.; Hormaeche, I.; McConnell, M.J.; Pierce, S.; Cole, P.A.; Licht, J.; Zelent, A. Histone acetyltransferase activity of p300 is required for transcriptional repression by the promyelocytic leukemia zinc finger protein (2005), Mol. Cell. Biol., 25, 5552-5566.
[Cui 2008] Cui, L.; Miao, J.; Furuya, T.; Fan, Q.; Li, X.; Rathod, P.K.; Su, X.Z.; Cui, L. Histone acetyltransferase inhibitor anacardic acid causes changes in global gene expression during in vitro Plasmodium falciparum development (2008), Eukaryot. Cell, 7, 1200-1210.
[Costi 2007] Costi, R.; Di Santo, R.; Artico, M.; Miele, G.; Valentini, P.; Novellino, E.; Cereseto, A. Cinnamoyl compounds as simple molecules that inhibit p300 histone acetyltransferase (2007), J. Med. Chem., 50, 1973-1977.
[Ghizzoni 2009] Ghizzoni, M.; Haisma, H.J.; Dekker, F.J. Reactivity of isothiazolones and isothiazolone-1-oxides in the inhibition of the PCAF histone acetyltransferase (2009), Eur. J. Med. Chem., 44, 4855-4861.
[Ravindra 2009] Ravindra, K.C.; Selvi, B.R.; Arif, M.; Reddy, B.A.; Thanuja, G.R.; Agrawal, S.; Pradhan, S.K.; Nagashayana, N.; Dasgupta, D.; Kundu, T.K. Inhibition of lysine acetyltransferase KAT3B/p300 activity by a naturally occurring hydroxynaphthoquinone, plumbagin (2009), J. Biol. Chem., 284, 24453-24464.
[Furdas 2011] Furdas, S.D.; Shekfeh, S.; Bissinger, E.M.; Wagner, J.M.; Schlimme, S.; Valkov, V.; Hendzel, M.; Jung, M.; Sippl, W. Synthesis and biological testing of novel pyridoisothiazolones as histone acetyltransferase inhibitors (2011), Bioorg. Med. Chem., 19, 3678-3689.
[Yang 2014] Yang, C.; Ngo, L.; Zheng, Y.G. Rational design of substrate-based multivalent inhibitors of the histone acetyltransferase Tip60 (2014), ChemMedChem, 9, 537-541.
[Wapenaar 2015] Wapenaar, H.; van der Wouden, P.E.; Groves, M.R.; Rotili, D.; Mai, A.; Dekker, F.J. Enzyme kinetics and inhibition of histone acetyltransferase KAT8 (2015), Eur. J. Med. Chem., 105, 289-296.
[Ngo 2019] Ngo, L.; Brown, T.; Zheng, Y.G. Bisubstrate inhibitors to target histone acetyltransferase 1 (2019), Chem. Biol. Drug Des., 93, 865-873 .
[Madia 2017] Madia, V.; Benedetti, R.; Barreca, M.; Ngo, L.; Pescatori, L.; Messore, A.; Pupo, G.; Saccoliti, F.; Valente, S.; Mai, A.; Scipione, L.; Zheng, Y.; Tintori, C.; Botta, M.; Cecchetti, V.; Altucci, L.; Di Santo, R.; Costi, R. Structure-activity relationships on cinnamoyl derivatives as inhibitors of p300 histone acetyltransferase (2017), ChemMedChem, 12, 1359-1368 .
[Zhang 2018b] Zhang, R.; Wang, J.; Zhao, L.; Liu, S.; Du, D.; Ding, H.; Chen, S.; Yue, L.; Liu, Y.C.; Zhang, C.; Liu, H.; Luo, C. Identification of novel inhibitors of histone acetyltransferase hMOF through high throughput screening (2018), Eur. J. Med. Chem., 157, 867-876 .
[Liu 2019b] Liu, R.; Zhang, Z.; Yang, H.; Zhou, K.; Geng, M.; Zhou, W.; Zhang, M.; Huang, X.; Li, Y. Design, synthesis, and biological evaluation of a new class of histone acetyltransferase p300 inhibitors (2019), Eur. J. Med. Chem., 180, 171-190 .
[Fiorentino 2018] Fiorentino, F.; Mai, A.; Rotili, D. Lysine acetyltransferase inhibitors structure-activity relationships and potential therapeutic implications (2018), Future Med. Chem., 10, 1067-1091 .
[Leaver 2019] Leaver, D.; Cleary, B.; Nguyen, N.; Priebbenow, D.; Lagiakos, H.; Sanchez, J.; Xue, L.; Huang, F.; Sun, Y.; Mujumdar, P.; Mudududdla, R.; Varghese, S.; Teguh, S.; Charman, S.; White, K.; Katneni, K.; Cuellar, M.; Strasser, J.; Dahlin, J.; Walters, M. Discovery of benzoylsulfonohydrazides as potent inhibitors of the histone acetyltransferase KAT6A (2019), J. Med. Chem., 62, 7146-7159 .
[Priebbenow 2020] Priebbenow, D.L.; Leaver, D.J.; Nguyen, N.; Cleary, B.; Lagiakos, H.R.; Sanchez, J.; Xue, L.; Huang, F.; Sun, Y.; Mujumdar, P.; Mudududdla, R.; Varghese, S.; Teguh, S.; Charman, S.A.; White, K.L.; Shackleford, D.M.; Katneni, K.; Cuellar, M.; Strasser, J.M.; Dahlin, J.L.; Walters, M.A.; Street, I.P.; Monahan, B.J.; Jarman, K.E.; Jousset Sabroux, H.; Falk, H.; Chung, M.C.; Hermans, S.J.; Downer, N.L.; Parker, M.W.; Voss, A.K.; Thomas, T.; Baell, J.B. Discovery of acylsulfonohydrazide-derived inhibitors of the lysine acetyltransferase, KAT6A, as potent senescence-inducing anti-cancer agents (2020), J. Med. Chem., 63, 4655-4684 .